FAD dependent monooxygenase
KEGG ortholog K18386
Symbol: PAXM, ATMM, LTMM
EC: 1.14.13.-

Reactions catalysed:
  3-Geranylgeranylindole + Oxygen + NADPH + H+ <=> 10,11-Epoxy-3-geranylgeranylindole + NADP+ + H2O (R10350)
  Emindole SB + Oxygen + NADPH + H+ <=> 14,15-Epoxyemindole SB + NADP+ + H2O (R10351)

Pathways:
  Indole diterpene alkaloid biosynthesis (map00403)
  Metabolic pathways (map01100)
  Biosynthesis of secondary metabolites (map01110)

Modules:
  Paspaline biosynthesis, geranylgeranyl-PP + indoleglycerol phosphate => paspaline (M00661)

Functional classification:
  Enzymes > 1. Oxidoreductases > 1.14  Acting on paired donors, with incorporation or reduction of molecular oxygen > 1.14.13  With NADH or NADPH as one donor, and incorporation of one atom of oxygen into the other donor > 1.14.13.-

Cross-references:
  RN: R10350 R10351

References:
  Nicholson MJ et al. Identification of two aflatrem biosynthesis gene loci in Aspergillus flavus and metabolic engineering of Penicillium paxilli to elucidate their function. Appl Environ Microbiol 75:7469-81 (2009) doi:10.1128/AEM.02146-08
  Young C et al. Molecular cloning and genetic analysis of an indole-diterpene gene cluster from Penicillium paxilli. Mol Microbiol 39:754-64 (2001) doi:10.1046/j.1365-2958.2001.02265.x
  Tagami K et al. Reconstitution of biosynthetic machinery for indole-diterpene paxilline in Aspergillus oryzae. J Am Chem Soc 135:1260-3 (2013) doi:10.1021/ja3116636
